Tazobactam (JP18/USP/INN)
KEGG drug D00660

Properties
  Formula: C10H12N4O5S
  Exact mass: 300.0528
  Mol weight: 300.29

Efficacy
  Antibacterial, Cell wall biosynthesis inhibitor, beta-Lactamase inhibitor

Targets
  beta-lactamases

Class
  Antibacterial
  DG01710  beta-Lactam antibiotic
  DG01713  Penicillin skeleton group
  DG01480  Penicillin
  DG01479  beta-Lactamase inhibitor

Classification
  Anatomical Therapeutic Chemical (ATC) classification > J ANTIINFECTIVES FOR SYSTEMIC USE > J01 ANTIBACTERIALS FOR SYSTEMIC USE > J01C BETA-LACTAM ANTIBACTERIALS, PENICILLINS > J01CG Beta-lactamase inhibitors > J01CG02 Tazobactam
  Drug groups > Antibacterial > DG01710  beta-Lactam antibiotic > DG01713  Penicillin skeleton group > DG01480  Penicillin > DG00546  Tazobactam
  Drug groups > Antibacterial > DG01479  beta-Lactamase inhibitor > DG00546  Tazobactam
  Antimicrobials > Antibacterials > Cell wall biosynthesis inhibitor, beta-lactam > beta-Lactamase inhibitor
  Drugs listed in the Japanese Pharmacopoeia > Chemicals

Comment
  Same as: C07771
  ATC code: J01CG02
  Chemical structure group: DG00546
  Product (mixture): D02505<JP/US>

Cross-references
  CAS: 89786-04-9
  PubChem: 7847726
  LigandBox: D00660
